Curated chemical-gene interactions, Comparative Toxicogenomics Database
Organism: Homo sapiens

Interactions in context:
- 3,7-dimethyl-1-propargylxanthine inhibits the reaction [the compound inhibits the reaction [Particulate Matter results in increased expression of APAF1 protein]] (PMID 32985769)
- the compound inhibits the reaction [Particulate Matter results in increased expression of APAF1 protein] (PMID 32985769)
- 3,7-dimethyl-1-propargylxanthine inhibits the reaction [the compound inhibits the reaction [Particulate Matter results in increased expression of BAX protein]] (PMID 32985769)
- the compound inhibits the reaction [Particulate Matter results in increased expression of BAX protein] (PMID 32985769)
- 3,7-dimethyl-1-propargylxanthine inhibits the reaction [the compound inhibits the reaction [Particulate Matter results in decreased expression of BCL2 protein]] (PMID 32985769)
- the compound inhibits the reaction [Particulate Matter results in decreased expression of BCL2 protein] (PMID 32985769)
- 3,7-dimethyl-1-propargylxanthine inhibits the reaction [the compound inhibits the reaction [Particulate Matter results in increased expression of BID protein]] (PMID 32985769)
- the compound inhibits the reaction [Particulate Matter results in increased expression of BID protein] (PMID 32985769)
- 3,7-dimethyl-1-propargylxanthine inhibits the reaction [the compound inhibits the reaction [Particulate Matter results in increased cleavage of CASP3 protein]] (PMID 32985769)
- the compound inhibits the reaction [Particulate Matter results in increased secretion of and results in increased cleavage of CASP3 protein] (PMID 32985769)
- 3,7-dimethyl-1-propargylxanthine inhibits the reaction [the compound inhibits the reaction [Particulate Matter results in increased cleavage of CASP9 protein]] (PMID 32985769)
- the compound inhibits the reaction [Particulate Matter results in increased secretion of and results in increased cleavage of CASP9 protein] (PMID 32985769)
- 3,7-dimethyl-1-propargylxanthine inhibits the reaction [the compound inhibits the reaction [Particulate Matter results in decreased phosphorylation of CREB1 protein]] (PMID 32985769)
- the compound inhibits the reaction [Particulate Matter results in decreased phosphorylation of CREB1 protein] (PMID 32985769)
- the compound inhibits the reaction [Particulate Matter results in increased secretion of IL1B protein] (PMID 32985769)
- the compound inhibits the reaction [Particulate Matter results in increased secretion of IL6 protein] (PMID 32985769)
- the compound inhibits the reaction [Particulate Matter results in increased secretion of TNF protein] (PMID 32985769)

Effects on cell and tissue processes:
- [the compound co-treated with Particulate Matter] affects cAMP metabolic process, in Lung, Cell Line (PMID 32985769)
- [[the compound co-treated with Particulate Matter] affects cAMP metabolic process] which results in increased secretion of Cyclic AMP, in Lung, Cell Line (PMID 32985769)
- the compound inhibits the reaction [Particulate Matter results in increased cell death], in Lung, Cell Line (PMID 32985769)
- the compound inhibits the reaction [Particulate Matter results in decreased cellular metabolic process], in Lung, Cell Line (PMID 32985769)

Compound: Polydeoxyribonucleotides (MeSH D011089)
